Synthesis of ceramides and 1-deoxyceramides
Homo sapiens pathway, WikiPathways WP5194
Classified as: ceramide signaling pathway; lacto-series glycosphingolipid metabolic pathway; animal cell; sphingolipid biosynthetic pathway

Synthesis of ceramides and 1-deoxyceramides from serine and alanine, respectively, including the synthesis of complex glycosphingolipids in humans. Multiple complex sphingolipid synthesis reactions were added to improve pathway versatility. 1-Deoxyceramide synthesis shows many similarities with ceramide synthesis but has much less documentation, hence this comprehensive figure.

How the pathway is wired (the order is not curated; it follows the arrows of the diagram):
1. Alanine is converted to 1-Deoxy-3-ketosphinganine (catalysed by SPTLC1; bound by Palmitoyl-CoA)
2. 1-Deoxy-3-ketosphinganine is converted to 1-deoxysphinganine (catalysed by KDSR)
3. 1-deoxysphinganine is converted to 1-Deoxydihydroceramide (catalysed by (CERS4, CERS1, CERS2, CERS3, CERS5, CERS6, [Serine metabolism]))
4. 1-Deoxydihydroceramide is converted to 1-deoxysphinganine (catalysed by ASAH1)
5. 1-Deoxydihydroceramide is converted to 1-Deoxyceramide (catalysed by DES)
6. 1-Deoxyceramide is converted to 1-Deoxysphingosine (catalysed by (CERS4, CERS1, CERS2, CERS3, CERS5, CERS6))
7. 1-Deoxysphingosine is converted to 1-Deoxyceramide (catalysed by ASAH1)
8. Serine is converted to 3-Ketosphinganine (catalysed by SPTLC1; bound by Palmitoyl-CoA)
9. 3-Ketosphinganine is converted to Sphinganine (catalysed by KDSR)
10. Sphinganine is converted to Dihydroceramide (catalysed by (CERS4, CERS1, CERS2, CERS3, CERS5, CERS6, [Serine metabolism]))
11. Dihydroceramide is converted to Sphinganine (catalysed by ASAH1)
12. Dihydroceramide is converted to Ceramide (catalysed by DES)
13. Ceramide is converted to Glucosylceramide (catalysed by UGCG)
14. Ceramide is converted to Sphingomyelin (catalysed by (SGMS2, SGMS1))
15. Ceramide is converted to 1-O-acyl-ceramide (catalysed by DGAT1)
16. Ceramide is converted to Sphingosine (catalysed by (CERS4, CERS1, CERS2, CERS3, CERS5, CERS6))
17. Ceramide is converted to CerP(d18:1/16:0) (catalysed by CERK)
18. Ceramide is converted to Galactosylceramide (catalysed by UGT8)
19. Glucosylceramide is converted to Lactosylceramide (catalysed by B4GALT1)
20. Lactosylceramide is converted to Lc3Cer (catalysed by B3GNT5)
21. Lactosylceramide is converted to Isogloboside iGb3Cer (catalysed by A3GALT2)
22. Lactosylceramide is converted to GA2 (catalysed by B4GALNT1)
23. Lactosylceramide is converted to Globoside Gb3Cer (catalysed by A4GALT)
24. Sphingosine is converted to Ceramide (catalysed by ASAH1)
25. Sphingosine is converted to Sphingosine-1-phosphate (catalysed by S1P)
26. Sphingosine-1-phosphate is converted to Sphingosine (catalysed by SPHK1)
27. Sphingosine-1-phosphate cleaves Phosphoethanolamine (catalysed by S1P lyase; this step cleaves Hexadecenal)
28. Galactosylceramide cleaves Sulphatide (this step cleaves Ganglioside GM4)

Also drawn, without a connecting line: CERS1; CERS2; CERS3; CERS5; CERS4; CERS6; SGMS1; SGMS2

Members (22): CERS4, UGT8, UGCG, B3GNT5, KDSR, SPTLC1, DGAT1, B4GALNT1, CERK, ASAH1, A4GALT, CERS1, A3GALT2, SGMS2, CERS2, SPHK1, SGMS1, CERS3, DES, B4GALT1, CERS5, CERS6

Compounds: Alanine (CHEBI:16449), Ceramide (CHEBI:52639), Sphingosine-1-phosphate (CHEBI:37550), 3-Ketosphinganine (CHEBI:17862), Hexadecenal (HMDB0060482), Serine (CHEBI:17822), Lc3Cer (HMDB0062485), 1-O-acyl-ceramide (CHEBI:133444), Phosphoethanolamine (CHEBI:17553), GA2 (CHEBI:36774), CerP(d18:1/16:0) (CHEBI:72963), Ganglioside GM4 (CHEBI:27499), Sulphatide (CHEBI:18318), Sphinganine (HMDB0000269), Sphingosine (HMDB0000252), Dihydroceramide (HMDB0006752), Galactosylceramide (CHEBI:18390), Lactosylceramide (CHEBI:134507), Globoside Gb3Cer (CHEBI:88154), S1P (CHEBI:37550), Sphingomyelin (CHEBI:62490), Palmitoyl-CoA (CHEBI:15525), Glucosylceramide (CHEBI:18368), Isogloboside iGb3Cer (CHEBI:140817), 1-Deoxyceramide (CHEBI:52639), 1-Deoxy-3-ketosphinganine (CHEBI:17862), 1-deoxysphinganine (CHEBI:67109), 1-Deoxysphingosine (HMDB0000252), 1-Deoxydihydroceramide (HMDB0006752)

Linked pathways: Sphingolipid metabolism overview; Sphingolipid pathway; Serine metabolism
Notes on components:
- DGAT1: Uncertain, source material did not specify what protein isoform is responsible for this reaction.
Literature for components:
- UGT8: PMID 29602400
- GA2: PMID 29602400
- CerP(d18:1/16:0): PMID 29602400
- KDSR: PMID 33630410
- SPTLC1: PMID 33630410
- DGAT1: PMID 29602400
- CERK: PMID 29602400
- ASAH1: PMID 33630410
- S1P: PMID 33630410
- DES: PMID 33630410
- 1-Deoxyceramide: PMID 33630410
- 1-Deoxy-3-ketosphinganine: PMID 33630410
- 1-Deoxysphingosine: PMID 33630410
- 1-Deoxydihydroceramide: PMID 33630410
- B4GALT1: PMID 33673027
References:
- Shayman JA . PMID 29602400
- Chatterjee S et al. (2021) Convergence: Lactosylceramide-Centric Signaling Pathways Induce Inflammation, Oxidative Stress, and Other Phenotypic Outcomes. Int J Mol Sci. PMID 33673027
- Sen P et al. (2021) 1-Deoxyceramides - Key players in lipotoxicity and progression to type 2 diabetes? Acta Physiol (Oxf). PMID 33630410